Pygl: innate immunity interactions
Curated in InnateDB. Organism: Mus musculus.

Irf4 interacts with Pygl (physical association; Pygl dna). chromatin immunoprecipitation assay, CD8-positive, alpha-beta T cell, spleen, PMID 24056747